Lysosome
Signalling relations curated in SPIKE. Organism: Homo sapiens.
source of proteases, degrades proteins targeted to lysosome

Upstream: LAMP2 activates (+) the regulation of the regulation of Autolysosome by Amphisome by Lysosome, acting on Lysosome. necessary for function of autolysosome, targeting to lysosome [Tanaka 2000, PMID 10972293] [Eskelinen 2002, PMID 12221139]
Upstream: VTI1B activates (+) the regulation of the regulation of Autolysosome by Amphisome by Lysosome, acting on Lysosome. endosomal v-SNARE [Furuta 2010, PMID 20089838]
Upstream: VAMP8 activates (+) the regulation of the regulation of Autolysosome by Amphisome by Lysosome, acting on Lysosome. endosomal v-SNARE [Furuta 2010, PMID 20089838]
Upstream: VAMP7 activates (+) the regulation of the regulation of Autolysosome by Amphisome by Lysosome, acting on Lysosome [Fader 2009, PMID 19781582]
Downstream: Lysosome activates (+) the regulation of Autolysosome by Amphisome, acting on Amphisome. lysosome fuses with the amphisome to form autolysosome [Simonsen 2009, PMID 19797076]
Interacts with: LAMP1 [PMID 16973206]; FYCO1 [PMID 20100911]; CTSL [PMID 8129953]; KIF5B [PMID 19242560]; RUBCN [PMID 19270696]; LAMP2 (CHIP) [PMID 16973206]; CTSD [PMID 8129953]